S-phase entry cyclin-5 (CLB5, YPR120C, UniProt P30283)

Organism: Saccharomyces cerevisiae S288C
General function: regulation of mitotic spindle assembly
Specific function: Required for efficient progression through S phase and possibly for the normal progression through meiosis. Interacts with CDC28.

Pathways:
Stress-activated signalling pathways: high osmolarity test 1 (PW002773)

Gene Ontology:
Function: cyclin-dependent protein serine/threonine kinase regulator activity; regulation of cyclin-dependent protein serine/threonine kinase activity; G1/S transition of mitotic cell cycle; G2/M transition of mitotic cell cycle; positive regulation of DNA replication; premeiotic DNA replication; regulation of mitotic spindle assembly; nucleus; cell division; positive regulation of spindle pole body separation